MDJ1 (SGD:S000001878)
Organism: Saccharomyces cerevisiae S288C
Type: Gene Ontology causal activity model

Annotated activities:
- MDJ1 has ATP-dependent protein folding chaperone; occurs in mitochondrial matrix [PMID 8943361]
- MDJ1 has ATPase activator activity [PMID 9973563]
- MDJ1 acts in protein quality control for misfolded or incompletely synthesized proteins [PMID 7957078]
- MDJ1 acts in 'de novo' protein folding [PMID 8168133]
- MDJ1 acts in response to heat [PMID 8603724]
- MDJ1 acts in protein refolding [PMID 8168133, PMID 9973563]
- MDJ1 has zinc ion binding [PMID 30358795]
Other statements:
- MDJ1 (located in mitochondrial matrix) [PMID 15383543]
- MDJ1 (located in mitochondrion) [PMID 16823961]
- MDJ1 (located in mitochondrion) [PMID 24769239]
- MDJ1 (part of protein folding chaperone complex) [PMID 8943361]